20-hydroxy-(5Z,8Z,11Z,14Z)-eicosatetraenoate + reduced [NADPH--hemoprotein reductase] + O2 = 20-oxo-(5Z,8Z,11Z,14Z)-eicosatetraenoate + oxidized [NADPH--hemoprotein reductase] + 2 H2O + H(+)
Rhea reaction RHEA:39767

Participants:
- 20-hydroxy-(5Z,8Z,11Z,14Z)-eicosatetraenoate [20-HETE(1−)]: CHEBI:76624; formula C20H31O3, charge -1; SMILES O=C([O-])CCC/C=C\C/C=C\C/C=C\C/C=C\CCCCCO
- reduced [NADPH--hemoprotein reductase]: GENERIC:11964; reactive part FMNH2 (CHEBI:57618)
- O2 [dioxygen]: CHEBI:15379; formula O2, charge 0; SMILES O=O
- 20-oxo-(5Z,8Z,11Z,14Z)-eicosatetraenoate [20-oxoarachidonate]: CHEBI:76645; formula C20H29O3, charge -1; SMILES O=CCCCC/C=C\C/C=C\C/C=C\C/C=C\CCCC(=O)[O-]
- oxidized [NADPH--hemoprotein reductase]: GENERIC:11965; reactive part FMN (CHEBI:58210)
- H(+) [hydron]: CHEBI:15378; formula H, charge 1; SMILES [H+]
- 2 x H2O [water]: CHEBI:15377; formula H2O, charge 0; SMILES O
Reaction SMILES (left to right): O=C([O-])CCC/C=C\C/C=C\C/C=C\C/C=C\CCCCCO.CC1=C(C)C=C2C(=C1)NC1=C(NC(=O)NC1=O)N2C[C@H](O)[C@H](O)[C@H](O)COP(=O)([O-])[O-].O=O>>[H]C(=O)CCCC/C=C\C/C=C\C/C=C\C/C=C\CCCC(=O)[O-].CC1=C(C)C=C2C(=C1)/N=C1/C(=O)[N-]C(=O)N=C1N2C[C@H](O)[C@H](O)[C@H](O)COP(=O)([O-])[O-].[H]O[H].[H]O[H].[H+]
Status: approved, chemically balanced.
Specific form of: an omega-hydroxy fatty acid + reduced [NADPH--hemoprotein reductase] + O2 = an omega-oxo fatty acid + oxidized [NADPH--hemoprotein reductase] + 2 H2O + H(+) (RHEA:40123)

Enzymes curated in Swiss-Prot (1 proteins, 1 organisms):
- Mus musculus (Mouse): Cyp4a12a, Cytochrome P450 4A12A (Q91WL5; physiological direction left-to-right; experimental; PMID:17112342)

Literature: PMID:17112342
